Curated chemical-gene interactions, Comparative Toxicogenomics Database
Organism: organism not stated

The compound results in decreased activity of protein:
- ALOX15 (PMID 15574791)
- ALOX5 (PMID 18482095)
- KCNN4 (PMID 23516517)

Compound: caffeic acid (MeSH C040048)
